N(6)-(2-hydroxyisobutanoyl)-L-lysyl-[protein] + NAD(+) + H2O = 2''-O-(2-hydroxyisobutanoyl)-ADP-D-ribose + nicotinamide + L-lysyl-[protein]
Rhea reaction RHEA:24364

Left side:
- N(6)-(2-hydroxyisobutanoyl)-L-lysyl-[protein]: GENERIC:15921; reactive part N(6)-(2-hydroxyisobutanoyl)-L-lysine residue (CHEBI:144968)
- NAD(+) [NAD(1−)]: CHEBI:57540; formula C21H26N7O14P2, charge -1; SMILES NC(=O)c1ccc[n+]([C@@H]2O[C@H](COP(=O)([O-])OP(=O)([O-])OC[C@H]3O[C@@H](n4cnc5c(N)ncnc54)[C@H](O)[C@@H]3O)[C@@H](O)[C@H]2O)c1
- H2O [water]: CHEBI:15377; formula H2O, charge 0; SMILES O
Right side:
- 2''-O-(2-hydroxyisobutanoyl)-ADP-D-ribose [2''-O-(2-hydroxyisobutanoyl)-ADP-D-ribose(2−)]: CHEBI:144969; formula C19H27N5O16P2, charge -2; SMILES CC(C)(O)C(=O)O[C@H]1C(O)O[C@H](COP(=O)([O-])OP(=O)([O-])OC[C@H]2O[C@@H](n3cnc4c(N)ncnc43)[C@H](O)[C@@H]2O)[C@H]1O
- nicotinamide: CHEBI:17154; formula C6H6N2O, charge 0; SMILES NC(=O)c1cccnc1
- L-lysyl-[protein]: GENERIC:9752; reactive part L-lysine residue (CHEBI:29969)
Reaction SMILES (left to right): *N[C@@H](CCCCNC(=O)C(C)(C)O)C(*)=O.NC(=O)C1=CC=C[N+]([C@@H]2O[C@H](COP(=O)([O-])OP(=O)([O-])OC[C@H]3O[C@@H](N4C=NC5=C4N=CN=C5N)[C@H](O)[C@@H]3O)[C@@H](O)[C@H]2O)=C1.[H]O[H]>>CC(C)(O)C(=O)O[C@H]1C(O)O[C@H](COP(=O)([O-])OP(=O)([O-])OC[C@H]2O[C@@H](N3/C=N\C4=C(N)N=CN=C43)[C@H](O)[C@@H]2O)[C@H]1O.NC(=O)C1=CC=CN=C1.*N[C@@H](CCCC[NH3+])C(*)=O
Status: approved, chemically balanced.
Gene Ontology function: GO:0160013 NAD-dependent protein de-2-hydroxyisobutyrylase activity
Specific form of: N(6)-acyl-L-lysyl-[protein] + NAD(+) + H2O = 2''-O-acyl-ADP-D-ribose + nicotinamide + L-lysyl-[protein] (RHEA:54172)

Enzymes curated in Swiss-Prot (9 proteins, 9 organisms):
- Proteus mirabilis (strain HI4320): npdA, NAD-dependent protein deacylase (B4EVF5; experimental; PMID:31328167)
- Escherichia coli (strain K12): cobB, NAD-dependent protein deacylase (P75960; by similarity)
- Escherichia coli O157:H7: cobB, NAD-dependent protein deacylase (Q8X8E0; by sequence model)
- Escherichia coli O6:H1 (strain CFT073 / ATCC 700928 / UPEC): cobB, NAD-dependent protein deacylase (Q8FIM4; by sequence model)
- Salmonella typhi: cobB, NAD-dependent protein deacylase (P0A2F3; by sequence model)
- Salmonella typhimurium (strain LT2 / SGSC1412 / ATCC 700720): cobB, NAD-dependent protein deacylase (P0A2F2; by sequence model)
- Shigella flexneri: cobB, NAD-dependent protein deacylase (Q83RR8; by sequence model)
- Yersinia pestis: cobB, NAD-dependent protein deacylase (Q8ZFR1; by sequence model)
- Yersinia pseudotuberculosis serotype I (strain IP32953): cobB, NAD-dependent protein deacylase (Q669P6; by sequence model)

Literature: PMID:31328167
